Glycolysis in Debaryomyces hansenii (strain ATCC 36239 / CBS 767 / BCRC 21394 / JCM 1990 / NBRC 0083 / IGC 2968) (Yeast) (Torulaspora hansenii)

Class: Carbohydrate degradation

Sub-pathway: D-glyceraldehyde 3-phosphate from glycerone phosphate
Step 1 of 1: Triosephosphate isomerase, gene TPI1 (DEHA2F06754g), UniProt Q6BMB8, EC 5.3.1.1
  D-glyceraldehyde 3-phosphate = dihydroxyacetone phosphate [RHEA:18585]

Sub-pathway: pyruvate from D-glyceraldehyde 3-phosphate
Step 1 of 5: Glyceraldehyde-3-phosphate dehydrogenase, gene GPD (DEHA2F04796g), UniProt Q6BMK0, EC 1.2.1.12
  D-glyceraldehyde 3-phosphate + phosphate + NAD(+) = (2R)-3-phospho-glyceroyl phosphate + NADH + H(+) [RHEA:10300]
  Location: Cytoplasm
Step 2 of 5: Phosphoglycerate kinase, gene PGK1 (DEHA2F15202g), UniProt Q6BLA0, EC 2.7.2.3
  (2R)-3-phosphoglycerate + ATP = (2R)-3-phospho-glyceroyl phosphate + ADP [RHEA:14801]
  Cofactors: Mg(2+)
  Location: Cytoplasm. Mitochondrion
  Function: Catalyzes one of the two ATP producing reactions in the glycolytic pathway via the reversible conversion of 1,3-diphosphoglycerate to 3-phosphoglycerate (By similarity). Both L- and D- forms of purine and pyrimidine nucleotides can be used as substrates, but the activity is much lower on pyrimidines (By similarity). Negatively regulates the biosynthesis of acetyl-CoA from pyruvate in the mitochondrion (By similarity).
  Evidence for the pathway: by similarity
Step 4 of 5: Enolase 1, gene ENO1 (DEHA2D02112g), UniProt Q6BTB1, EC 4.2.1.11
  (2R)-2-phosphoglycerate = phosphoenolpyruvate + H2O [RHEA:10164]
  Cofactors: Mg(2+)
  Location: Cytoplasm
Step 4 of 5: Enolase 2, gene ENO2 (DEHA2G14058g), UniProt Q6BI20, EC 4.2.1.11
  (2R)-2-phosphoglycerate = phosphoenolpyruvate + H2O [RHEA:10164]
  Cofactors: Mg(2+)
  Location: Cytoplasm
Step 5 of 5: Pyruvate kinase, gene PYK1 (DEHA2D11044g), UniProt Q6BS75, EC 2.7.1.40
  pyruvate + ATP = phosphoenolpyruvate + ADP + H(+) [RHEA:18157]
  Cofactors: Mg(2+), K(+)
